# TAFAZZIN
Organism: Homo sapiens
Identifier: Q16635
Protein name: Tafazzin

Regulation collected from pathway and interaction resources:
1. CDK1 (Cyclin-dependent kinase 1) inhibits TAFAZZIN [SIGNOR; PMID 26183396]
2. LATS1 (Serine/threonine-protein kinase LATS1) inhibits TAFAZZIN [SIGNOR; PMID 25592648]
3. Binding partners, no direction known: CHGB [HPRD, SPIKE; PMID 16169070]

Intercellular roles and location: intracellular, peripheral, transmembrane, transmembrane predicted